padimate-O
Chironomus riparius, Comparative Toxicogenomics Database, MeSH C041981

Padimate-O results in increased expression of mRNA:
- ATM, DIS, DRONC, ECR, EIP93F, GSTT1, HSP23, NLK, XRCC1 (PMID 32889307)

Padimate-O results in decreased expression of mRNA:
- CYP18A1, GP93, GSTO1, HSP17, HSP27, JHAMT (PMID 32889307)

Padimate-O affects the expression of mRNA:
- HSP70 (PMID 32889307)

Interactions in context:
- [bisphenol A co-treated with padimate-O co-treated with octocrylene] results in increased expression of ABCB6 mRNA (PMID 32889307)
- [padimate-O co-treated with bisphenol A] results in increased expression of ABCB6 mRNA (PMID 32889307)
- [bisphenol A co-treated with padimate-O co-treated with octocrylene] results in increased expression of CYP12A2 mRNA (PMID 32889307)
- [padimate-O co-treated with bisphenol A] results in increased expression of CYP12A2 mRNA (PMID 32889307)
- [bisphenol A co-treated with padimate-O co-treated with octocrylene] results in decreased expression of CYP18A1 mRNA (PMID 32889307)
- [octocrylene co-treated with padimate-O] results in decreased expression of CYP18A1 mRNA (PMID 32889307)
- [padimate-O co-treated with bisphenol A] results in decreased expression of CYP18A1 mRNA (PMID 32889307)
- [padimate-O co-treated with bisphenol A] results in decreased expression of CYP9F2 mRNA (PMID 32889307)
- [padimate-O co-treated with bisphenol A] results in decreased expression of DEF mRNA (PMID 32889307)
- [bisphenol A co-treated with padimate-O co-treated with octocrylene] results in increased expression of DIS mRNA (PMID 32889307)
- [padimate-O co-treated with bisphenol A] results in increased expression of DIS mRNA (PMID 32889307)
- [bisphenol A co-treated with padimate-O co-treated with octocrylene] results in increased expression of DRONC mRNA (PMID 32889307)
- [octocrylene co-treated with padimate-O] results in increased expression of DRONC mRNA (PMID 32889307)
- [padimate-O co-treated with bisphenol A] results in increased expression of DRONC mRNA (PMID 32889307)
- [bisphenol A co-treated with padimate-O co-treated with octocrylene] results in increased expression of ECR mRNA (PMID 32889307)
- [padimate-O co-treated with bisphenol A] results in increased expression of ECR mRNA (PMID 32889307)
- [padimate-O co-treated with bisphenol A] results in increased expression of GP93 mRNA (PMID 32889307)
- [bisphenol A co-treated with padimate-O co-treated with octocrylene] results in increased expression of GSTE1 mRNA (PMID 32889307)
- [padimate-O co-treated with bisphenol A] results in increased expression of GSTE1 mRNA (PMID 32889307)
- [octocrylene co-treated with padimate-O] results in decreased expression of GSTO1 mRNA (PMID 32889307)
- [bisphenol A co-treated with padimate-O co-treated with octocrylene] results in increased expression of GSTT1 mRNA (PMID 32889307)
- [octocrylene co-treated with padimate-O] results in increased expression of GSTT1 mRNA (PMID 32889307)
- [padimate-O co-treated with bisphenol A] results in increased expression of GSTT1 mRNA (PMID 32889307)
- [bisphenol A co-treated with padimate-O co-treated with octocrylene] results in increased expression of HSP10 mRNA (PMID 32889307)
- [bisphenol A co-treated with padimate-O co-treated with octocrylene] results in decreased expression of HSP17 mRNA (PMID 32889307)
- [bisphenol A co-treated with padimate-O co-treated with octocrylene] results in increased expression of HSP22 mRNA (PMID 32889307)
- [bisphenol A co-treated with padimate-O co-treated with octocrylene] results in increased expression of HSP27 mRNA (PMID 32889307)
- [octocrylene co-treated with padimate-O] results in increased expression of HSP27 mRNA (PMID 32889307)
- [padimate-O co-treated with bisphenol A] results in increased expression of HSP27 mRNA (PMID 32889307)
- [octocrylene co-treated with padimate-O] results in decreased expression of HSP40 mRNA (PMID 32889307)
- [bisphenol A co-treated with padimate-O co-treated with octocrylene] affects the expression of HSP70 mRNA (PMID 32889307)
- [padimate-O co-treated with bisphenol A] affects the expression of HSP70 mRNA (PMID 32889307)
- [octocrylene co-treated with padimate-O] results in decreased expression of INR mRNA (PMID 32889307)
- [bisphenol A co-treated with padimate-O co-treated with octocrylene] affects the expression of JHAMT mRNA (PMID 32889307)
- [octocrylene co-treated with padimate-O] affects the expression of JHAMT mRNA (PMID 32889307)
- [padimate-O co-treated with bisphenol A] affects the expression of JHAMT mRNA (PMID 32889307)
- [bisphenol A co-treated with padimate-O co-treated with octocrylene] results in decreased expression of KR-H1 mRNA (PMID 32889307)
- [padimate-O co-treated with bisphenol A] results in decreased expression of KR-H1 mRNA (PMID 32889307)
- [bisphenol A co-treated with padimate-O co-treated with octocrylene] results in decreased expression of MET mRNA (PMID 32889307)
- [padimate-O co-treated with bisphenol A] results in decreased expression of MET mRNA (PMID 32889307)
- [bisphenol A co-treated with padimate-O co-treated with octocrylene] results in increased expression of NLK mRNA (PMID 32889307)
- [bisphenol A co-treated with padimate-O co-treated with octocrylene] results in increased expression of XRCC1 mRNA (PMID 32889307)
